ICG 001
organism not stated, Comparative Toxicogenomics Database, MeSH C492448

ICG 001 results in decreased activity of protein modified form:
- NOTCH1 (PMID 19382889)
